MNXR184153: reaction in the MetaNetX namespace

Reaction: alpha,beta-trehalose (MNXM1364186) [side 1] + H(+) (MNXM1) [side 2] + N(pros)-phospho-L-histidine residue (MNXM726468) [side 2] = alpha,beta-trehalose 6-phosphate (MNXM148870) [side 2] + Protein-Histidines (MNXM680853) [side 2]
Mass and charge balanced. Transport between compartments.
Compounds:
- alpha,beta-trehalose (MNXM1364186; chebi:39244), C12H22O11, charge 0, SMILES OC[C@H]1O[C@@H](O[C@H]2O[C@H](CO)[C@@H](O)[C@H](O)[C@H]2O)[C@H](O)[C@@H](O)[C@@H]1O
- H(+) (MNXM1; mnx:PROTON), H, charge 1, SMILES [H+]
- N(pros)-phospho-L-histidine residue (MNXM726468; chebi:64837), C6H6N3O4P*2, charge -2, SMILES [*]N[C@@H](CC1=CN=CN1P(=O)([O-])[O-])C([*])=O
- alpha,beta-trehalose 6-phosphate (MNXM148870; metacycM:CPD-16162), C12H21O14P, charge -2, SMILES O=P([O-])([O-])OC[C@H]1O[C@@H](O[C@H]2O[C@H](CO)[C@@H](O)[C@H](O)[C@H]2O)[C@H](O)[C@@H](O)[C@@H]1O
- Protein-Histidines (MNXM680853; seedM:cpd27934), C6H8N3O*2, charge 1, SMILES [*][NH2+][C@@H](CC1=CNC=N1)C([*])=O

The same reaction in each source database:
- ModelSEED rxn41623: alpha,beta-trehalose [outside] + PTSH-PHOSPHORYLATED [inside] = Protein-Histidines [inside] + alpha,beta-D-trehalose 6-phosphate [inside]
